Organism: Caulobacter vibrioides (strain NA1000 / CB15N) (Caulobacter crescentus)

Sub-pathway: acetoacetate and fumarate from L-phenylalanine
Step 4 of 6: Homogentisate 1,2-dioxygenase, gene hmgA (CCNA_02615), UniProt B8H072, EC 1.13.11.5
  homogentisate + O2 = 4-maleylacetoacetate + H(+) [RHEA:15449]
  Cofactors: Fe cation
  Evidence for the pathway: by sequence model

Pathway: L-phenylalanine degradation (amino-acid degradation) in Caulobacter vibrioides (strain NA1000 / CB15N) (Caulobacter crescentus).
